MNXR105855: Y+LAT2 Utilized transport

Reaction: Na(+) [side 1] + L-ornithine [side 2] + L-phenylalanine [side 1] = Na(+) [side 2] + L-ornithine [side 1] + L-phenylalanine [side 2]
Mass and charge balanced. Transport between compartments.
Compounds:
- Na(+) (MNXM27; chebi:29101), Na, charge 1, SMILES [Na+]
- L-ornithine (MNXM741175; chebi:46911), C5H13N2O2, charge 1, SMILES [NH3+]CCC[C@H]([NH3+])C(=O)[O-]
- L-phenylalanine (MNXM741664; chebi:58095), C9H11NO2, charge 0, SMILES [NH3+][C@@H](CC1=CC=CC=C1)C(=O)[O-]

The same reaction in each source database:
- BiGG r1944 (Y+LAT2 Utilized transport): Sodium [cytosol] + L-Phenylalanine [cytosol] + Ornithine [extracellular] = Ornithine [cytosol] + Sodium [extracellular] + L-Phenylalanine [extracellular]
- VMH r1944: Sodium [extracellular] + Ornithine [cytosol] + L-phenylalanine [extracellular] => Sodium [cytosol] + Ornithine [extracellular] + L-phenylalanine [cytosol]
